MNXR198134: 2-hydroxymuconate-6-semialdehyde dehydrogenase

Reaction: NADH + 2-oxohex-3-enedioic acid = 2-Hydroxymuconic semialdehyde + NAD(+) + H2O
Mass and charge balanced.
Compounds:
- NADH (MNXM10; chebi:57945), C21H27N7O14P2, charge -2, SMILES NC(=O)C1=CN([C@@H]2O[C@H](COP(=O)([O-])OP(=O)([O-])OC[C@H]3O[C@@H](N4C=NC5=C4N=CN=C5N)[C@H](O)[C@@H]3O)[C@@H](O)[C@H]2O)C=CC1
- 2-oxohex-3-enedioic acid (MNXM1371232; chebi:64927), C6H6O5, charge 0, SMILES O=C(O)CC=CC(=O)C(=O)O
- 2-Hydroxymuconic semialdehyde (MNXM1370982; seedM:cpd00518), C6H5O4, charge -1, SMILES O=CCC=CC(=O)C(=O)[O-]
- NAD(+) (MNXM8; chebi:57540), C21H26N7O14P2, charge -1, SMILES NC(=O)C1=CC=C[N+]([C@@H]2O[C@H](COP(=O)([O-])OP(=O)([O-])OC[C@H]3O[C@@H](N4C=NC5=C4N=CN=C5N)[C@H](O)[C@@H]3O)[C@@H](O)[C@H]2O)=C1
- H2O (WATER; mnx:WATER), H2O, charge 0, SMILES [H]O[H]
EC numbers: 1.2.1.85 (2-hydroxymuconate-6-semialdehyde dehydrogenase)

The same reaction in each source database:
- ModelSEED rxn40789: H2O + NAD + 2-Hydroxymuconic semialdehyde = NADH + 2 H+ + (2Z,4E)-2-hydroxyhexa-2,4-dienedioate
